MIR98: innate immunity interactions
Curated in InnateDB. Organism: Homo sapiens.

MIR98 interacts with CISH (transcriptional regulation; MIR98 rna, CISH rna). enzymatic study, epithelial cell, biliary epithelial cell, PMID 19592657